Herbicides
organism not stated, Comparative Toxicogenomics Database, MeSH D006540

Herbicides results in increased activity of protein:
- PPARA (PMID 12580534)
